YcjW - Enterobacteriales
Enterobacteriales, RegPrecise 3

Biological process: Sugar utilization
Regulator family: LacI
Regulator type: Transcription factor
Regulation mode: repressor
Genomes: Enterobacter sp. 638 (9 genes); Escherichia coli str. K-12 substr. MG1655 (9 genes)
Most common sites: TCATGGGACCGCTACCACGC, TCGTGGGACCGCTACCATGG, CAATGGGACCGCTACCAAAC, TCATGGGACCGCTACCACGG

Regulated gene orthologs, most conserved first:
- sucP (Putative sucrose phosphorylase (EC 2.4.1.7)): 2 of 2 genomes (Ent638_2165, b1309)
- ycjN (Sugar ABC transport system, periplasmic binding protein YcjNN): 2 of 2 genomes (Ent638_2164, b1310)
- ycjO (Sugar ABC transport system, permease protein YcjO): 2 of 2 genomes (Ent638_2163, b1311)
- ycjP (Sugar ABC transport system, permease protein YcjP): 2 of 2 genomes (Ent638_2162, b1312)
- ycjQ (Uncharacterized zinc-type alcohol dehydrogenase-like protein YcjQ): 2 of 2 genomes (Ent638_2161, b1313)
- ycjR (Sugar phosphate isomerases/epimerases family protein YcjR): 2 of 2 genomes (Ent638_2160, b1314)
- ycjS (Uncharacterized oxidoreductase YcjS): 2 of 2 genomes (Ent638_2159, b1315)
- ycjT (Uncharacterized glycosyl hydrolase YcjT EC=3.2.1.-): 2 of 2 genomes (Ent638_2158, b1316)
- ycjU (Beta-phosphoglucomutase (EC 5.4.2.6)): 1 of 2 genomes (b1317)
